Afap1l1 (MGI:MGI:2147199)
GO-CAM causal activity model. Organism: Mus musculus.

Annotated activities:
- Afap1l1 has no recorded biological process [no data found: GO_REF:0000015]
- Afap1l1 has protein binding; input Lyn [physical interaction: PMID 19064729]